UBTF (upstream binding transcription factor, RNA polymerase I)
Signalling relations curated in SPIKE. Organism: Homo sapiens.

Member of: RNA Polymerase I (complex); Acetylayed SL1:PhosUBF-1:rDNA promoter (complex); RNA Polymerase I promoter escape complex (complex)
Upstream: ATR regulates (effect not stated) UBTF by phosphorylation. Stokes et al (Comb Lab) [Stokes 2007, PMID 18077418]
Upstream: NuA4 activates (+) UBTF by acetylation [Halkidou 2004, PMID 15016909]
Upstream: RPS6KB1 activates (+) UBTF by phosphorylation [Hannan 2003, PMID 14612424]
Interacts with: FBL [PMID 16514417]; MED19 (Y2H) [PMID 17145710]; TAF1 (IP) [PMID 16713569]; TBP (IP) [PMID 16713569]; SET [PMID 17318177]; ZMYM2 (IP) [PMID 15975576]; CHGB (IP) [PMID 16169070]